Gluconeogenesis in Streptococcus pyogenes serotype M3 (strain ATCC BAA-595 / MGAS315)

Class: Carbohydrate biosynthesis

Member: Glucose-6-phosphate isomerase, gene pgi (SpyM3_0156), UniProt P0DB24, EC 5.3.1.9
  alpha-D-glucose 6-phosphate = beta-D-fructose 6-phosphate [RHEA:11816]
  Location: Cytoplasm
  Function: Catalyzes the reversible isomerization of glucose-6-phosphate to fructose-6-phosphate.
  Evidence for the pathway: by sequence model
Member: Triosephosphate isomerase, gene tpiA (SpyM3_0433), UniProt P0DG10, EC 5.3.1.1
  D-glyceraldehyde 3-phosphate = dihydroxyacetone phosphate [RHEA:18585]
  Location: Cytoplasm
  Function: Involved in the gluconeogenesis. Catalyzes stereospecifically the conversion of dihydroxyacetone phosphate (DHAP) to D-glyceraldehyde-3-phosphate (G3P).
  Evidence for the pathway: by sequence model
